OptFlux repository model iOD907: Phenylalanine, tyrosine and tryptophan biosynthesis
Organism: Kluyveromyces lactis NRRL Y-1140
18 reactions and 14 genes.

1. R00674 C3 (L-Serine+Indole=>L-Tryptophan+H2O), EC 4.2.1.122, 4.2.1.20
   C00463 Indole + C00065 L-Serine -> C00078 L-Tryptophan + C00001 H2O  (cytoplasmic)
   Genes: TRP5_KLULA_KLLA0E10649g
   KEGG R00674

2. R01826 C3 (Phosphoenolpyruvate+D-Erythrose4-phosphate+H2O=>2-Dehydro-3-deoxy-D-arabino-heptonate7-phosphate+Orthophosphate), EC 2.5.1.54
   C00001 H2O + C00074 Phosphoenolpyruvate + C00279_D-Erythrose 4-phosphate_C4H9O7P -> C04691_2-Dehydro-3-deoxy-D-arabino-heptonate 7-phosphate_C7H13O10P + C00009 Orthophosphate  (cytoplasmic)
   Genes: ARO4_KLULA_KLLA0F06556g or ARO3_KLULA_KLLA0F18744g
   KEGG R01826

3. R03083 C3 (2-Dehydro-3-deoxy-D-arabino-heptonate7-phosphate=>3-Dehydroquinate+Orthophosphate), EC 4.2.3.4
   C04691_2-Dehydro-3-deoxy-D-arabino-heptonate 7-phosphate_C7H13O10P -> C00944 3-Dehydroquinate + C00009 Orthophosphate  (cytoplasmic)
   Genes: ARO1_KLULA_KLLA0F19712g
   KEGG R03083

4. R03084 C3 (3-Dehydroquinate<=>3-Dehydroshikimate+H2O), EC 4.2.1.10
   C00944 3-Dehydroquinate <-> C00001 H2O + C02637 3-Dehydroshikimate  (cytoplasmic)
   Genes: ARO1_KLULA_KLLA0F19712g
   KEGG R03084

5. R02413 C3 (Shikimate+NADP+<=>3-Dehydroshikimate+NADPH+H+), EC 1.1.1.25, 1.1.1.282
   C00493 Shikimate + C00006 NADP+ <-> C02637 3-Dehydroshikimate + C00005 NADPH + C00080 H+  (cytoplasmic)
   Genes: ARO1_KLULA_KLLA0F19712g
   KEGG R02413

6. R00691 C3 (L-Arogenate=>L-Phenylalanine+H2O+CO2), EC 4.2.1.51, 4.2.1.91
   C00826 L-Arogenate -> C00001 H2O + C00079 L-Phenylalanine + C00011 CO2  (cytoplasmic)
   Genes: PHA2_KLULA_KLLA0E07173g
   KEGG R00691

7. R01731 C3 (Oxaloacetate+L-Arogenate<=>L-Aspartate+Prephenate), EC 2.6.1.57, 2.6.1.78
   C00826 L-Arogenate + C00036 Oxaloacetate <-> C00049 L-Aspartate + C00254 Prephenate  (cytoplasmic)
   Genes: AAT1_KLULA_KLLA0F13640g or AAT2_KLULA_KLLA0F17754g
   KEGG R01731

8. R01373 C3 (Prephenate=>Phenylpyruvate+H2O+CO2), EC 4.2.1.51, 4.2.1.91
   C00254 Prephenate -> C00166 Phenylpyruvate + C00001 H2O + C00011 CO2  (cytoplasmic)
   Genes: PHA2_KLULA_KLLA0E07173g
   KEGG R01373

9. R01730 C3 (Prephenate+NADP+=>3-(4-Hydroxyphenyl)pyruvate+CO2+NADPH+H+), EC 1.3.1.13
   C00254 Prephenate + C00006 NADP+ -> C01179 3-(4-Hydroxyphenyl)pyruvate + C00011 CO2 + C00005 NADPH + C00080 H+  (cytoplasmic)
   Genes: TYR1_KLULA_KLLA0E24729g
   KEGG R01730

10. R02412 C3 (ATP+Shikimate=>ADP+Shikimate3-phosphate), EC 2.7.1.71
   C00002 ATP + C00493 Shikimate -> C03175_Shikimate 3-phosphate_C7H11O8P + C00008 ADP  (cytoplasmic)
   Genes: ARO1_KLULA_KLLA0F19712g
   KEGG R02412

11. R03460 C3 (Phosphoenolpyruvate+Shikimate3-phosphate=>Orthophosphate+5-O-(1-Carboxyvinyl)-3-phosphoshikimate), EC 2.5.1.19
   C03175_Shikimate 3-phosphate_C7H11O8P + C00074 Phosphoenolpyruvate -> C01269 5-O-(1-Carboxyvinyl)-3-phosphoshikimate + C00009 Orthophosphate  (cytoplasmic)
   Genes: ARO1_KLULA_KLLA0F19712g
   KEGG R03460

12. R01714 C3 (5-O-(1-Carboxyvinyl)-3-phosphoshikimate=>Chorismate+Orthophosphate), EC 4.2.3.5
   C01269 5-O-(1-Carboxyvinyl)-3-phosphoshikimate -> C00251 Chorismate + C00009 Orthophosphate  (cytoplasmic)
   Genes: ARO2_KLULA_KLLA0E09065g
   KEGG R01714

13. R00985 C3 (Chorismate+NH3=>Anthranilate+Pyruvate+H2O), EC 4.1.3.27
   C00014 NH3 + C00251 Chorismate -> C00108 Anthranilate + C00001 H2O + C00022 Pyruvate  (cytoplasmic)
   Genes: TRP2_KLULA_KLLA0E19999g or TRP3_KLULA_KLLA0B14366g or TRP2_KLULA_KLLA0E19999g and TRP3_KLULA_KLLA0B14366g
   KEGG R00985

14. R01073 C3 (Anthranilate+5-Phospho-alpha-D-ribose1-diphosphate=>N-(5-Phospho-D-ribosyl)anthranilate+Diphosphate), EC 2.4.2.18
   C00108 Anthranilate + C00119_5-Phospho-alpha-D-ribose 1-diphosphate_C5H13O14P3 -> C04302 N-(5-Phospho-D-ribosyl)anthranilate + C00013 Diphosphate  (cytoplasmic)
   Genes: TRP4_KLULA_KLLA0E21561g
   KEGG R01073

15. R03509 C3 (N-(5-Phospho-D-ribosyl)anthranilate<=>1-(2-Carboxyphenylamino)-1-deoxy-D-ribulose5-phosphate), EC 5.3.1.24
   C04302 N-(5-Phospho-D-ribosyl)anthranilate <-> C01302_1-(2-Carboxyphenylamino)-1-deoxy-D-ribulose 5-phosphate_C12H16NO9P  (cytoplasmic)
   Genes: TRP1_KLLA0E17645g or TRP3_KLULA_KLLA0B14366g
   KEGG R03509

16. R03508 C3 (1-(2-Carboxyphenylamino)-1-deoxy-D-ribulose5-phosphate=>Indoleglycerolphosphate+CO2+H2O), EC 4.1.1.48
   C01302_1-(2-Carboxyphenylamino)-1-deoxy-D-ribulose 5-phosphate_C12H16NO9P -> C00001 H2O + C00011 CO2 + C03506_Indoleglycerol phosphate_C11H14NO6P  (cytoplasmic)
   Genes: TRP3_KLULA_KLLA0B14366g
   KEGG R03508

17. R00986 C3 (Chorismate+L-Glutamine=>Anthranilate+Pyruvate+L-Glutamate), EC 4.1.3.27
   C00251 Chorismate + C00064 L-Glutamine -> C00025 L-Glutamate + C00108 Anthranilate + C00022 Pyruvate  (cytoplasmic)
   Genes: TRP2_KLULA_KLLA0E19999g or TRP3_KLULA_KLLA0B14366g or TRP2_KLULA_KLLA0E19999g and TRP3_KLULA_KLLA0B14366g
   KEGG R00986

18. R01715 C3 (Chorismate=>Prephenate), EC 5.4.99.5
   C00251 Chorismate -> C00254 Prephenate  (cytoplasmic)
   Genes: ARO7_KLULA_KLLA0B08481g
   KEGG R01715